Biosynthesis of neutral complex human milk oligosaccharides (HMO)
Human Milk Oligosaccharides and Lewis Blood Group: Individual High-Throughput Sample Profiling to Enhance Conclusions From Functional Studies. Dennis Blank, et al. Adv Nutr. 2012 May;3(3):440S-449S. PMC3649481, F1

Biosynthesis of neutral complex human milk oligosaccharides (HMO). The assumed biosynthetic pathway starts from the activated monosaccharides and includes the most important enzymes only [N-acetylglucosaminyltransferases (GlcNAcT)]: iβ3GlcNAcT attaches N-acetylglucosamine (GlcNAc) in the β1–3 position to terminal galactose (Gal), Iβ6GlcNAcT attaches GlcNAc in β1–6 position to terminal Gal. Galactosyltransferases (GalT): β3GalT attaches Gal in the β1–3 position to GlcNAc and β4GalT attaches Gal in the β1–4 position to GlcNAc. Fucosyltransferases (FucT): α2FucT attaches fucose (Fuc) in the α1–2 position to terminal Gal, secretor (Se) enzyme, α3FucT attaches Fuc in the α1–3 position to GlcNAc, α3/4FucT attaches Fuc in the α1–3/4 position to GlcNAc and in the α1–3 position to Glc of the lactose core, Lewis (Le) enzyme . The no entry signs mean that no further elongation takes place. Fucosylation is indicated exemplarily for terminal type 1 and type 2 chains. Glycan structures are depicted according to the recommendations of the Consortium of Functional Glycomics using the GlycoWorkbench software tool ().
